Relations of Homo sapiens KHDC1 in Comparative Toxicogenomics Database, through Pathway Commons

KHDC1 is affected by N(alpha)-methyl-L-tryptophan [PMID 31054353]; aflatoxin B1 [PMID 30157460]; aristolochic acid A [PMID 33212167]; benzo[a]pyrene [PMID 27901495, 30157460]; benzo[e]pyrene [PMID 30157460]; bis(2-ethylhexyl) phthalate [PMID 31163220]; methapyrilene [PMID 30157460]; temozolomide [PMID 31758290]; urethane [PMID 28818685]; valproic acid [PMID 19101580, 25979313].